iEC1368_DH5a: Nucleotides and nucleic acids
Organism: Escherichia coli DH5[alpha]
1 reaction.
The model file names no subsystems; reactions are grouped by the subsystem or pathway that their identifiers have in BiGG, VMH, KEGG or MetaCyc, so a group may be only a fragment of its pathway.

1. Uricase (URIC), EC 1.7.3.3
   2 H2O + O2 + Urate -> Allantoin + CO2 + Hydrogen peroxide  (cytosol)